# CNTN1 mutation
KEGG variant 1272v1, Homo sapiens
Type: Loss of function
Gene: CNTN1  contactin-1 isoform 1 precursor

Variations:
- mutations; OmimVar: 600016

Networks:
- IgSF CAM signaling (nt06546)

Diseases:
- Congenital myopathy (H01810)

References:
- Compton AG et al. Mutations in contactin-1, a neural adhesion and neuromuscular junction protein, cause a familial form of lethal congenital myopathy. Am J Hum Genet 83:714-24 (2008) PMID:19026398
